3-Oxopropanoate (cpd00191) in ModelSEED biochemistry

formula C3H3O3, charge -1, mass 87.0; SMILES O=CCC(=O)[O-]; InChIKey OAKURXIZZOAYBC-UHFFFAOYSA-M

Synonyms: Malonate semialdehyde; formylacetate; malonate semialdehyde; malonate-S-ald; malonic semialdehyde

KEGG C00222; MetaCyc MALONATE-S-ALD; ChEBI 33190; BiGG msa

Formed in:
- 2-Oxoglutarate + beta-Alanine <=> L-Glutamate + 3-Oxopropanoate (rxn00657, EC 2.6.1.19, 2.6.1.55)
- NAD + Hydracrylic acid <=> NADH + H+ + 3-Oxopropanoate (rxn01174, EC 1.1.1.59)
- DKHP <=> Glycerone-phosphate + 3-Oxopropanoate (rxn01176, EC 4.1.2.29)
- ATP + 2-Inosose => ADP + 2 H+ + Glycerone-phosphate + 3-Oxopropanoate (rxn05743)
- H2O + trans-3-Chloroacrylic acid <=> H+ + Cl- + 3-Oxopropanoate (rxn06906, EC 3.8.1.-)
- H2O + cis-3-Chloroacrylic acid <=> H+ + Cl- + 3-Oxopropanoate (rxn06907, EC 3.8.1.-)
- NADP + Hydracrylic acid <=> NADPH + H+ + 3-Oxopropanoate (rxn16149, EC 1.1.1.-, 1.1.1.298)
- CO2 + Acetaldehyde => ADP + 3-Oxopropanoate (rxn31722, EC 4.1.1.-)
- 3-Oxopropanoate [inside] <=> 3-Oxopropanoate [outside] (rxn32503)
- H2O + 3-Oxopropionyl-CoA => CoA + H+ + 3-Oxopropanoate (rxn43858)
- O2 + 3-aci-Nitropropanoate <=> Nitrite + 3-Oxopropanoate + Unspecified-Degradation-Products (rxn44386, EC 1.13.12.16)
- H2O + O2 + propionate 3-nitronate <=> H2O2 + Nitrite + 3-Oxopropanoate (rxn49473)
- H2O + 3 O2 + 3 propionate 3-nitronate => H2O2 + 2 H+ + Nitrite + 3 3-Oxopropanoate + 2 Nitrate (rxn54275)
- H2O + O2 + Malonaldehyde => H2O2 + 3-Oxopropanoate (rxn54584)
- 4 H2O + 2 Fe+3 + N(6)-(pyridoxal phosphate)-L-lysyl-[4-amino-5-hydroxymethyl-2-methylpyrimidine phosphate synthase] + L-histidyl-[4-amino-5-hydroxymethyl-2-methylpyrimidine phosphate synthase] <=> 2 H+ + 3-Oxopropanoate + 4-Amino-5-phosphomethyl-2-methylpyrimidine + 2 Fe+2 + L-lysyl-[4-amino-5-hydroxymethyl-2-methylpyrimidine phosphate synthase] + (2S)-2-amino-5-hydroxy-4-oxopentanoyl-[4-amino-5-hydroxymethyl-2-methylpyrimidine phosphate synthase] (rxn55939)
- H2O + NAD + Malonaldehyde => NADH + H+ + 3-Oxopropanoate (rxn56273)
- 3-Hydroxypropenoate <=> 3-Oxopropanoate (rxn57628)
- 4 H2O + 2 Fe+3 + Protein-Histidines + N(6)-(pyridoxal phosphate)-L-lysine residue <=> 3 H+ + 3-Oxopropanoate + 4-Amino-5-phosphomethyl-2-methylpyrimidine + 2 Fe+2 + BCCP-monomers + (2S)-2-amino-5-hydroxy-4-oxopentanoate residue (rxn60435)
Consumed in:
- NAD + CoA + 3-Oxopropanoate <=> NADH + CO2 + Acetyl-CoA (rxn00501, EC 1.2.1.18, 1.2.1.27)
- NADP + CoA + 3-Oxopropanoate <=> NADPH + CO2 + Acetyl-CoA (rxn00502, EC 1.2.1.18)
- NADP + CoA + 3-Oxopropanoate <=> NADPH + H+ + Malonyl-CoA (rxn00532, EC 1.2.1.-, 1.2.1.18)
- L-Alanine + 3-Oxopropanoate <=> Pyruvate + beta-Alanine (rxn00656, EC 2.6.1.18)
- H2O + NAD + 3-Oxopropanoate <=> NADH + 2 H+ + Malonate (rxn01172, EC 1.2.1.15)
- H2O + NADP + 3-Oxopropanoate <=> NADPH + 2 H+ + Malonate (rxn01173, EC 1.2.1.15)
- H2O2 + Nitrite + 3-Oxopropanoate <=> H2O + O2 + 3-aci-Nitropropanoate (rxn01175, EC 1.7.3.5)
- 3-Oxopropanoate => H2O + Propynoate (rxn01177, EC 4.2.1.27)
- 3-Oxopropanoate => H2O + trans-3-Chloroacrylic acid (rxn03672, EC 3.8.1.-)
- 3-Oxopropanoate => H2O + cis-3-Chloroacrylic acid (rxn03673, EC 3.8.1.-)
- H+ + 3-Oxopropanoate => CO2 + Acetaldehyde (rxn04782, EC 4.1.1.-)
- NH3 + 3-Oxopropanoate => H2O + H+ + Aminoacrylate (rxn16829, EC 3.5.1.-)
- H2O + 3-Oxopropanoate + NAD-P-OR-NOP <=> 2 H+ + Malonate + NADH-P-OR-NOP (rxn20160, EC 1.2.1.15)
- CoA + 3-Oxopropanoate + NAD-P-OR-NOP <=> CO2 + Acetyl-CoA + NADH-P-OR-NOP (rxn25951, EC 1.2.1.18)